Organism: Pseudomonas aeruginosa PAO1
Location: Cytoplasmic
General function: pilus retraction, type IV pilus-dependent motility, transport
Specific function: ATP binding, ATPase activity

Protein: twitching motility protein PilT type 4 fimbrial biogenesis protein PilT (pilT, PA0395)